Ortholog: multiple PDZ domain protein
KEGG ortholog K06095
Symbol: MPDZ, MUPP1, Patj

[Pathways]
  Hippo signaling pathway - fly (map04391)
  IgSF CAM signaling (map04517)
  Cadherin signaling (map04519)
  Tight junction (map04530)

[Diseases]
  Congenital hydrocephalus (H01677)

[Genes in model organisms]
  Homo sapiens (human): MPDZ
  Mus musculus (house mouse): Mpdz
  Caenorhabditis elegans (nematode): mpz-1
  Rattus norvegicus (rat): Mpdz
  Danio rerio (zebrafish): mpdz, si:dkey-92j12.5

[References]
  Adachi M et al. Similar and distinct properties of MUPP1 and Patj, two homologous PDZ domain-containing tight-junction proteins. Mol Cell Biol 29:2372-89 (2009) doi:10.1128/MCB.01505-08
  Ullmer C et al. Cloning and characterization of MUPP1, a novel PDZ domain protein. FEBS Lett 424:63-8 (1998) PMID:9537516
